NFKBIZ: innate immunity interactions
Curated in InnateDB. Organism: Homo sapiens.

IFNG interacts with NFKBIZ (physical association; NFKBIZ rna, IFNG dna). chromatin immunoprecipitation assay, natural killer cell, peripheral blood mononuclear cell, PMID 21224476
NFKB1 interacts with NFKBIZ (physical association). anti tag coimmunoprecipitation, epithelial cell, embryonic kidney cell line, PMID 19783680; affinity chromatography technology, PMID 11356851; anti bait coimmunoprecipitation, natural killer cell, peripheral blood mononuclear cell, PMID 21224476
NFKB1 interacts with NFKBIZ (physical association; NFKBIZ rna). anti tag coimmunoprecipitation, epithelial cell, embryonic kidney cell line, PMID 19783680; affinity chromatography technology, PMID 11356851; anti bait coimmunoprecipitation, natural killer cell, peripheral blood mononuclear cell, PMID 21224476
NFKB1 physically interacts with NFKBIZ (physical interaction). anti tag coimmunoprecipitation, kidney cell line, PMID 16513645; two hybrid, PMID 21988832
NFKBIZ interacts with MIR187 (transcriptional regulation; MIR187 rna, NFKBIZ rna). enzymatic study, epithelial cell, embryonic kidney cell line, PMID 23071313
NFKBIZ interacts with RELA (physical association; NFKBIZ rna). anti bait coimmunoprecipitation, natural killer cell, peripheral blood mononuclear cell, PMID 21224476
NFKBIZ physically interacts with LCN2 (physical interaction; LCN2 dna). chromatin immunoprecipitation assays, epithelial cell of lung, lung adenocarcinoma cell line, PMID 17447895
NFKBIZ physically interacts with RELA (physical interaction). anti tag coimmunoprecipitation, kidney cell line, PMID 16513645